Organism: Homo sapiens
Source: Surfaceome, subclasses

Members (5):
CD1A, CD1B, CD1C, CD1D, CD1E

Category: IG;OtherCD1